ANAPC2 (anaphase promoting complex subunit 2)
Homo sapiens, UbiBrowser, known E3 ligase substrates

E3 family: Other

Substrates (1):
- PTTG1 (PTTG1 regulator of sister chromatid separation, securin): PMID 12956947
